# Ccr7
Organism: Mus musculus
Protein name: C-C chemokine receptor type 7

Ligands in cell-cell communication lists:
Ccl19 (C-C motif chemokine 19): listed by Baccin 2020, Cain 2020, CellChatDB v2, CellTalkDB, ConnectomeDB2025, NicheNet v1, OmniPath ligrecextra, Yuzwa 2016; CCL signalling; secreted signaling; KEGG: mmu04060; inferred from the human pair; stimulation; Chemokine; secreted ligand; curators' verdict: correct; PMID 11342595, 9153236, 9507024, 16904643, 22633458, 10699158, 10512740, 24218476, 19497875, 15546958
Ccl21a (C-C motif chemokine 21a): listed by Baccin 2020, Cain 2020, CellChatDB v2, CellTalkDB, NicheNet v1, OmniPath ligrecextra; CCL signalling; secreted signaling; KEGG: mmu04060; stimulation; Chemokine; secreted ligand; curators' verdict: correct; PMID 28611158, 10699158, 22221265, 9585422, 9507024, 22633458, 11970971, 16713569, 10488147
Ccl21b (C-C motif chemokine 21b): listed by CellChatDB v2, CellTalkDB, ConnectomeDB2025, LIANA mouse consensus, OmniPath ligrecextra; CCL signalling; secreted signaling; KEGG: mmu04060; inferred from the human pair; stimulation; PMID 18087238, 11970971, 22221265, 9507024, 9585422, 22633458, 10699158, 16713569, 10488147
Ccl21d: listed by CellChatDB v2, CellTalkDB; CCL signalling; secreted signaling; KEGG: mmu04060; PMID 28275068
Agt (Angiotensinogen): listed by NicheNet v1; predicted
Anxa1 (Annexin A1): listed by NicheNet v1; predicted
Apln (Apelin): listed by NicheNet v1; predicted
App (Amyloid-beta precursor protein): listed by NicheNet v1; predicted
C3 (Complement C3): listed by NicheNet v1; predicted
CCL21: listed by Yuzwa 2016
Ccl20 (C-C motif chemokine 20): listed by NicheNet v1; predicted
Ccl21: listed by CellChatDB v2; CCL signalling; secreted signaling; KEGG: mmu04060
Ccl21c (C-C motif chemokine 21c): listed by CellTalkDB; PMID 10072485
Ccl21e: listed by CellChatDB v2; CCL signalling; secreted signaling; KEGG: mmu04060
Ccl21f: listed by CellChatDB v2; CCL signalling; secreted signaling; KEGG: mmu04060
Ccl22 (C-C motif chemokine 22): listed by NicheNet v1; predicted
Ccl25 (C-C motif chemokine 25): listed by NicheNet v1; predicted
Ccl28 (C-C motif chemokine 28): listed by NicheNet v1; predicted
Ccl5 (C-C motif chemokine 5): listed by NicheNet v1; predicted
Cort (Cortistatin): listed by NicheNet v1; predicted
Cxcl1 (Growth-regulated alpha protein): listed by NicheNet v1; predicted
Cxcl10 (C-X-C motif chemokine 10): listed by NicheNet v1; predicted
Cxcl11 (C-X-C motif chemokine 11): listed by NicheNet v1; predicted
Cxcl12 (Stromal cell-derived factor 1): listed by NicheNet v1; predicted
Cxcl13 (C-X-C motif chemokine 13): listed by NicheNet v1; predicted
Cxcl16 (C-X-C motif chemokine 16): listed by NicheNet v1; predicted
Cxcl2 (C-X-C motif chemokine 2): listed by NicheNet v1; predicted
Cxcl5 (C-X-C motif chemokine 5): listed by NicheNet v1; predicted
Cxcl9 (C-X-C motif chemokine 9): listed by NicheNet v1; predicted
Gal (Galanin peptides): listed by NicheNet v1; predicted
Gm13306: listed by NicheNet v1; predicted
Gm2023: listed by LIANA mouse consensus
Hc: listed by NicheNet v1; predicted
Hebp1 (Heme-binding protein 1): listed by NicheNet v1; predicted
Insl5 (Insulin-like peptide INSL5): listed by NicheNet v1; predicted
Kng1 (Kininogen-1): listed by NicheNet v1; predicted
Nms (Neuromedin-S): listed by NicheNet v1; predicted
Nmu (Neuromedin-U): listed by NicheNet v1; predicted
Npb (Neuropeptide B): listed by NicheNet v1; predicted
Npw: listed by NicheNet v1; predicted
Npy (Pro-neuropeptide Y): listed by NicheNet v1; predicted
Pdyn (Proenkephalin-B): listed by NicheNet v1; predicted
Penk (Proenkephalin-A): listed by NicheNet v1; predicted
Pf4 (Platelet factor 4): listed by NicheNet v1; predicted
Pmch (Pro-MCH): listed by NicheNet v1; predicted
Pnoc (Prepronociceptin): listed by NicheNet v1; predicted
Pomc (Pro-opiomelanocortin): listed by NicheNet v1; predicted
Ppbp: listed by NicheNet v1; predicted
Ppy (Pancreatic polypeptide prohormone): listed by NicheNet v1; predicted
Pyy (Peptide YY): listed by NicheNet v1; predicted
Rln3 (Relaxin-3): listed by NicheNet v1; predicted
Saa1 (Serum amyloid A-1 protein): listed by NicheNet v1; predicted
Sst (Somatostatin): listed by NicheNet v1; predicted